ambrisentan
Mus musculus, Comparative Toxicogenomics Database, MeSH C467894

Interactions in context:
- ambrisentan inhibits the reaction [Cisplatin results in increased expression of BAX protein] (PMID 39892498)
- ambrisentan inhibits the reaction [Cisplatin results in decreased expression of BCL2 protein] (PMID 39892498)
- ambrisentan inhibits the reaction [Cisplatin results in increased expression of CASP3 protein] (PMID 39892498)
- ambrisentan inhibits the reaction [Cisplatin results in increased expression of MAPK8 protein] (PMID 39892498)
- ambrisentan inhibits the reaction [Cisplatin results in increased expression of NFKB1 protein] (PMID 39892498)
- ambrisentan inhibits the reaction [Cisplatin results in increased expression of NGFR protein] (PMID 39892498)
- ambrisentan inhibits the reaction [Cisplatin results in decreased expression of NOS3 protein] (PMID 39892498)
- ambrisentan inhibits the reaction [Cisplatin results in increased expression of TRP53 protein] (PMID 39892498)
- ambrisentan inhibits the reaction [Cisplatin results in decreased expression of VEGFA protein] (PMID 39892498)

Effects on cell and tissue processes:
- ambrisentan inhibits the reaction [Cisplatin results in increased collagen fibril organization], in Kidney (PMID 39892498)
- ambrisentan inhibits the reaction [[Cisplatin affects creatinine metabolic process] which results in increased abundance of Creatinine], in Serum (PMID 39892498)
- ambrisentan inhibits the reaction [[Cisplatin results in increased detection of oxidative stress] which results in decreased superoxide dismutase activity], in Kidney (PMID 39892498)
- ambrisentan inhibits the reaction [[Cisplatin results in increased detection of oxidative stress] which results in increased abundance of Malondialdehyde], in Kidney (PMID 39892498)
- ambrisentan inhibits the reaction [[Cisplatin results in increased detection of oxidative stress] which results in increased abundance of Nitric Oxide], in Kidney (PMID 39892498)
- ambrisentan inhibits the reaction [Cisplatin results in increased necrotic cell death], in Kidney Tubules, Epithelium (PMID 39892498)
- ambrisentan inhibits the reaction [Cisplatin results in increased necrotic cell death], in Kidney Glomerulus (PMID 39892498)
- ambrisentan inhibits the reaction [Cisplatin results in decreased superoxide dismutase activity], in Kidney (PMID 39892498)
